ALOX5AP, arachidonate 5-lipoxygenase-activating protein (Homo sapiens)
============================================================

Lipid-related gene in the LIPID MAPS Proteome Database (LMP001844). Gene ID 241. UniProt P20292.

Synonyms: FLAP
Alternate names: arachidonate 5-lipoxygenase-activating protein; MK-886-binding protein
Map Location: 13q12
Summary: This gene encodes a protein which, with 5-lipoxygenase, is required for leukotriene synthesis. Leukotrienes are arachidonic acid metabolites which have been implicated in various types of inflammatory responses, including asthma, arthritis and psoriasis. This protein localizes to the plasma membrane. Inhibitors of its function impede translocation of 5-lipoxygenase from the cytoplasm to the cell membrane and inhibit 5-lipoxygenase activation. Alternatively spliced transcript variants encoding different isoforms have been identified for this gene. [provided by RefSeq, Feb 2011]
Disease: Ischemic stroke (ISCHSTR) [MIM
Disease: Note=Genetic variations in ALOX5AP may be associated with susceptibility to myocardial infarction. Involvement in myocardial infarction is however unclear: according to some authors (PubMed:14770184), a 4-SNP haplotype in ALOX5AP confers risk of myocardial infarction, while according to other (PubMed:17304054) ALOX5AP is not implicated in this condition.
Function: Required for leukotriene biosynthesis by ALOX5 (5- lipoxygenase). Anchors ALOX5 to the membrane. Binds arachidonic acid, and could play an essential role in the transfer of arachidonic acid to ALOX5. Binds to MK-886, a compound that blocks the biosynthesis of leukotrienes. {ECO
Similarity: Belongs to the MAPEG family.
Subcellular Location: Nucleus membrane; Multi-pass membrane protein. Endoplasmic reticulum membrane; Multi-pass membrane protein.
Subunit: Homotrimer. Interacts with LTC4S and ALOX5.
Reactome pathways: Synthesis of 5-eicosatetraenoic acids; Synthesis of Leukotrienes (LT) and Eoxins (EX); Synthesis of Lipoxins (LX)
GO function: arachidonic acid binding (IDA); enzyme activator activity (IEA); protein N-terminus binding (IPI)
GO process: arachidonic acid metabolic process (TAS); cellular response to calcium ion (IDA); leukotriene biosynthetic process (IDA); leukotriene metabolic process (TAS); leukotriene production involved in inflammatory response (IEA); lipoxin metabolic process (TAS); lipoxygenase pathway (TAS); positive regulation of acute inflammatory response (IEA); protein homotrimerization (IPI); small molecule metabolic process (TAS)
GO component: cytosol (IEA); endoplasmic reticulum (IDA); integral component of membrane (IEA); membrane (IDA); nuclear envelope (IDA); nuclear membrane (IDA)
Domains: 5-lipoxygenase-activating protein; FLAP/GST2/LTC4S, conserved site; Membrane associated eicosanoid/glutathione metabolism-like domain; Membrane-associated, eicosanoid/glutathione metabolism (MAPEG) protein